EC 4.1.2.33: fucosterol-epoxide lyase (BRENDA)
Reaction: (24R,241R)-fucosterol epoxide = desmosterol + acetaldehyde
Class: Lyases > Carbon-carbon lyases > Aldehyde-lyases
Synonyms: lyase, fucosterol epoxide

Protein:
- tobacco hornworm; Manduca sexta [Prestwich 1985]

Natural substrates and products:
- (24R,241R)-fucosterol epoxide -> desmosterol + acetaldehyde; Manduca sexta [Prestwich 1985]

Substrates and products:
- (24R,241R)-fucosterol epoxide -> desmosterol + acetaldehyde (best substrate; product: demonstrated in crude extract); Manduca sexta [Prestwich 1985]
- (24RS,28RS)-fucosterol epoxide -> ?; Manduca sexta [Prestwich 1985]
- (24S,28S)-fucosterol epoxide -> ?; Manduca sexta [Prestwich 1985]

Activators (+):
- 2-mercaptoethanol (10 mM: 103% of maximal activity, slight activation); Manduca sexta [Prestwich 1985]
- NADH (10 mM: 139% of maximal activity, activation); Manduca sexta [Prestwich 1985]
- NADP+ (10 mM: 109% of maximal activity, activation); Manduca sexta [Prestwich 1985]
- NADPH (10 mM: 106% of maximal activity, slight activation); Manduca sexta [Prestwich 1985]
- p-hydroxymercuribenzoate (1 mM: 102% of maximal activity, slight activation); Manduca sexta [Prestwich 1985]

Inhibitors (-):
- Ca2+ (10 mM: 16% of maximal activity); Manduca sexta [Prestwich 1985]
- chymotrypsin (0.05 mg/ml: 57% of maximal activity); Manduca sexta [Prestwich 1985]
- D-glucose (200 mM: 42% of maximal activity); Manduca sexta [Prestwich 1985]
- EDTA (10 mM: 66% of maximal activity); Manduca sexta [Prestwich 1985]
- Fe2+ (10 mM: 18% of maximal activity); Manduca sexta [Prestwich 1985]
- Fe3+ (10 mM: 26% of maximal activity); Manduca sexta [Prestwich 1985]
- glutathione (oxidized, 10 mM: 58% of maximal activity, reduced: 10 mM, 89% of maximal activity); Manduca sexta [Prestwich 1985]
- imidazole (10 mM: 99% of maximal activity); Manduca sexta [Prestwich 1985]
- K+ (10 mM: 71% of maximal activity); Manduca sexta [Prestwich 1985]
- Lubrol Px (1% (w/v): complete inhibition); Manduca sexta [Prestwich 1985]
- Mg2+ (10 mM: 75% of maximal activity); Manduca sexta [Prestwich 1985]
- N-ethylmaleimide (10 mM: 77% of maximal activity); Manduca sexta [Prestwich 1985]
- NAD+ (10 mM: 95% of maximal activity); Manduca sexta [Prestwich 1985]
- phenylmethylsulfonyl fluoride (10 mM: 63% of maximal activity); Manduca sexta [Prestwich 1985]
- Staphylococcus aureus V8 protease (0.05 mg/ml: 20% of maximal activity); Manduca sexta [Prestwich 1985]
- sucrose (200 mM: 73% of maximal activity); Manduca sexta [Prestwich 1985]
- Triton X-100 (1% (w/v): 12% of maximal activity); Manduca sexta [Prestwich 1985]
- Zn2+ (10 mM: 9% of maximal activity); Manduca sexta [Prestwich 1985]

KM:
- 0.0007 mM for (24RS,28RS)-fucosterol epoxide (37°C); Manduca sexta [Prestwich 1985]

Source tissue:
- fat body; Manduca sexta [Prestwich 1985]
- midgut; Manduca sexta [Prestwich 1985]

pH optimum:
- 7.4; Manduca sexta [Prestwich 1985]

Temperature optimum:
- 37 °C; Manduca sexta [Prestwich 1985]

Temperature range:
- 27 °C (broad range of activity); Manduca sexta [Prestwich 1985]

Stability:
- no activity is lost in a single freeze-thaw cycle; Manduca sexta [Prestwich 1985]

Storage:
- -80°C, no activity is lost in a single freeze-cycle; Manduca sexta [Prestwich 1985]

Purification:
- larval tobacco hornworm, partial; Manduca sexta [Prestwich 1985]

References:
[Prestwich 1985] Prestwich, G.D.; Angelastro, M.; de Palma, A.; Perino, M.A. Fucosterol epoxide lyase of insects: synthesis of labeled substrates and development of a partition assay (1985), Anal. Biochem., 151, 315-326.